UMP biosynthesis via salvage pathway in Leifsonia xyli subsp. xyli (strain CTCB07)

Class: Pyrimidine metabolism

Sub-pathway: UMP from uracil
Step 1 of 1: Uracil phosphoribosyltransferase, gene upp (Lxx01650), UniProt Q6AHB4, EC 2.4.2.9
  UMP + diphosphate = 5-phospho-alpha-D-ribose 1-diphosphate + uracil [RHEA:13017]
  Cofactors: Mg(2+)
  Regulation: Allosterically activated by GTP.
  Evidence for the pathway: by sequence model
